Curated chemical-gene interactions, Comparative Toxicogenomics Database
Organism: Macaca fascicularis

Interactions in context:
- CYP2C19 protein affects the metabolism of the compound (PMID 16648389)
- CYP2C76 protein affects the metabolism of the compound (PMID 16648389)
- CYP2C9 protein affects the metabolism of the compound (PMID 16648389)

Effects on cell and tissue processes:
- [the compound co-treated with testosterone enanthate] results in increased regulation of organ growth, in Testis (PMID 6723580)
- the compound results in increased regulation of organ growth, in Testis (PMID 3788416)
- [the compound co-treated with testosterone enanthate] results in increased spermatogenesis, in Testis (PMID 6723580)
- the compound results in increased spermatogenesis, in Testis (PMID 3788416)

Compound: Testosterone (MeSH D013739)
